Organism: Homo sapiens

Regulation collected from pathway and interaction resources:
CHEK1 (Serine/threonine-protein kinase Chk1) inhibits (majority of sources) or activates [this gene product] [ACSN, BioGRID, DIP, HINT, HPRD, HPRD-phos, KEGG, Kinexus, NCI-PID, PhosphoPoint, PhosphoSite, REACH, RLIMS-P, Reactome, SIGNOR, SPIKE, Sparser, Wang, dbPTM, iPTMnet, phosphoELM; PMID 15459660, 15798197, 17102137, 17116885, 17296725, 17384638, 17568790, 17582221, 18677104, 19793801, 20126263, 12399544, 12963847, 9278511, 12676583, 12759351, 17292828, 18480045, 11298456, 12110582, 14559997, 14681206, 15736430, 16488126, 16682204, 16697662, 17030123, 18167338, 19075565, 20068082, 20798862, 20860841, 21148633, 21252624, 21376736, 22040655, 22263797, 22353182, 22655267, 23335075, 24503238, 25936524, 27038604, 27213455, 27493659, 27908669, 28150240, 28951130, 29435105, 29725502, 30266203, 32764536, 33793048, 14752276, 16647857]
CHEK2 (Serine/threonine-protein kinase Chk2) inhibits (majority of sources) or activates [this gene product] [ACSN, HINT, HPRD, HPRD-phos, IntAct, Kinexus, NCI-PID, PhosphoNetworks, PhosphoPoint, PhosphoSite, REACH, RLIMS-P, Reactome, SIGNOR, SPIKE, Sparser, Wang, dbPTM, iPTMnet, phosphoELM; PMID 15459660, 15810020, 17464182, 17568790, 18566216, 20126263, 10724175, 11298456, 12676583, 12759351, 14559997, 18480045, 12399544, 24882577, 16682204, 19062161, 20514219, 20587702, 20860841, 21222199, 22263797, 22353182, 23855452, 27038604, 28951130, 29725502, 30266203, 33364954, 9836640, 18285803, 14681206]
CDK1 (Cyclin-dependent kinase 1) activates [this gene product] [ACSN, ELM, HPRD, HPRD-phos, NetworKIN, PhosphoPoint, PhosphoSite, REACH, RLIMS-P, SIGNOR, Sparser, iPTMnet, phosphoELM; PMID 1075565, 12124778, 15279786, 15917306, 17303408, 17568790, 17660363, 18073536, 18590585, 18786381, 19652693, 7575488, 12411508, 19413330, 17570479, 17172867, 27580187, 18167338, 18927152, 21379580, 22263797, 27038604, 34363019]
BTRC (F-box/WD repeat-containing protein 1A) activates [this gene product] [ACSN, HINT, HPRD, IntAct, SIGNOR, SPIKE; PMID 11900249, 12648680, 15459660, 15703371, 16697054, 17884153, 18931676, 19270156, 19622404, 19686080, 19809470, 19847258, 14603323, 14681206, 14752276, 19615732, 27880917, 33961781, 15340381]
FBXW11 (F-box/WD repeat-containing protein 11) acts on [this gene product] [ACSN, HINT, HPRD, IntAct, SPIKE; PMID 11900249, 12648680, 15459660, 15703371, 16697054, 17884153, 18931676, 19270156, 19622404, 19686080, 19809470, 19847258, 14603323, 14681206, 27880917, 28330616, 33961781]
CCNB1 (G2/mitotic-specific cyclin-B1) acts on [this gene product] [ACSN, BioGRID, DIP, HPRD, Lit-BM-17, REACH, Sparser; PMID 1075565, 12124778, 15279786, 15917306, 17303408, 17568790, 17660363, 18073536, 18590585, 18786381, 19652693, 7575488, 1836978, 23397142, 27038604, 27580187]
SKP1 (S-phase kinase-associated protein 1) acts on [this gene product] [ACSN, HINT, InnateDB; PMID 11900249, 12648680, 15459660, 15703371, 16697054, 17884153, 18931676, 19270156, 19622404, 19686080, 19809470, 19847258, 12234927, 28330616]
CUL1 (Cullin-1) acts on [this gene product] [ACSN, InnateDB; PMID 11900249, 12648680, 15459660, 15703371, 16697054, 17884153, 18931676, 19270156, 19622404, 19686080, 19809470, 19847258, 12234927]
MYC (Myc proto-oncogene protein) activates [this gene product] [ACSN, SPIKE, Wang; PMID 12584560, 15121849, 15814658, 16908182, 17558397, 17873522, 2006410, 20551172, 21406394, 8425218, 11602341]
NEK11 (Serine/threonine-protein kinase Nek11) inhibits [this gene product] [PhosphoSite, REACH, SIGNOR, SPIKE, Sparser, dbPTM, iPTMnet, phosphoELM; PMID 14603323, 14752276, 15798217, 19734889, 20348946, 22099186, 22263797, 22655267, 15021892, 21252624, 20090422]
MAX (Protein max) activates [this gene product] [ACSN, Wang; PMID 12584560, 15121849, 15814658, 16908182, 17558397, 17873522, 2006410, 20551172, 21406394, 8425218]
GSK3B (Glycogen synthase kinase-3 beta) inhibits [this gene product] [HPRD, NetworKIN, PhosphoSite, REACH, RLIMS-P, SIGNOR, Sparser, iPTMnet, phosphoELM; PMID 17570479, 18480045, 18167338, 19230643, 20348946, 22655267, 27038604, 28680535, 29725502]
CDK2 (Cyclin-dependent kinase 2) activates or inhibits [this gene product] [HINT, HPRD, Kinexus, PhosphoPoint, PhosphoSite, REACH, SIGNOR, SPIKE, Wang, iPTMnet; PMID 16191191, 8617791, 12388094, 12411508, 17110335, 27580187, 16189514]
CSNK1A1 (Casein kinase I isoform alpha) inhibits [this gene product] [ELM, PhosphoSite, RLIMS-P, SIGNOR, SPIKE, Sparser, iPTMnet, phosphoELM; PMID 20348946, 14681206, 19734889, 29725502, 29793495, 21252624]
RAF1 (RAF proto-oncogene serine/threonine-protein kinase) acts on [this gene product] [BioGRID, DIP, HINT, HPRD, PhosphoPoint, SPIKE; PMID 9230211, 7744247, 7644510, 10373531, 16189514]
FOXM1 (Forkhead box protein M1) activates [this gene product] [SPIKE; PMID 11391529, 11572993, 15689977, 16314512]
PLK3 (Serine/threonine-protein kinase PLK3) inhibits [this gene product] [PhosphoSite, REACH, SIGNOR, Sparser, dbPTM, iPTMnet; PMID 18167338, 19230643, 20348946, 21376736]
BTRC+CUL1+SKP1 complex inhibits (majority of sources) or activates [this gene product] [SIGNOR, SPIKE; PMID 15340381, 28192398, 16647857]
CCNE1 (G1/S-specific cyclin-E1) activates [this gene product] [HINT, HPRD, LMPID, Wang; PMID 20530684, 8617791, 9234691]
PIM1 (Serine/threonine-protein kinase pim-1) acts on [this gene product] [HPRD, HPRD-phos, PhosphoNetworks, PhosphoPoint, PhosphoSite, iPTMnet, phosphoELM; PMID 12411508, 19413330, 10373478]
STK38 (Serine/threonine-protein kinase 38) inhibits [this gene product] [REACH, SIGNOR, Sparser; PMID 25936524, 28680535, 32537488]
CCNB1+CDK1 complex activates [this gene product] [SIGNOR, SPIKE; PMID 12411508, 16647857]
E2F1 (Transcription factor E2F1) activates [this gene product] [ACSN, SPIKE, Wang; PMID 15210709, 18319725]
E2F3 (Transcription factor E2F3) inhibits [this gene product] [ACSN, SPIKE; PMID 15210709, 18319725]
E2F4 (Transcription factor E2F4) activates (majority of sources) or inhibits [this gene product] [ACSN, SPIKE, Wang; PMID 11799067, 18319725]
E2F6 (Transcription factor E2F6) activates [this gene product] [ACSN, SPIKE; PMID 12004135, 18319725]
MAPKAPK2 (MAP kinase-activated protein kinase 2) inhibits [this gene product] [SIGNOR, SPIKE; PMID 17292828, 15629715]
SMAD3 (SMAD family member 3) inhibits [this gene product] [HPRD, Lit-BM-17, Wang; PMID 15798217, 21988832]
CCND1+CDK4 complex inhibits [this gene product] [SIGNOR; PMID 28192398]
CCND3+CDK6 complex inhibits [this gene product] [SIGNOR; PMID 28192398]
CDC14A (Dual specificity protein phosphatase CDC14A) acts on [this gene product] [DEPOD; PMID 17172867]
CDC14B (Dual specificity protein phosphatase CDC14B) acts on [this gene product] [DEPOD; PMID 21379580]
CDK4 (Cyclin-dependent kinase 4) acts on [this gene product] [PhosphoSite; PMID 28192398]
CSNK1E (Casein kinase I isoform epsilon) inhibits [this gene product] [SPIKE; PMID 21252624]
DYRK2 (Dual specificity tyrosine-phosphorylation-regulated kinase 2) inhibits [this gene product] [SIGNOR, Sparser; PMID 34363019]
EGFR (Epidermal growth factor receptor) acts on [this gene product] [HPRD, PhosphoPoint; PMID 11912208]
FZR1 (Fizzy-related protein homolog) inhibits [this gene product] [SIGNOR; PMID 12234927]
MAP3K5 (Mitogen-activated protein kinase kinase kinase 5) acts on [this gene product] [HPRD, Lit-BM-17, PhosphoPoint; PMID 11416155]
MAPK14 (Mitogen-activated protein kinase 14) inhibits [this gene product] [SPIKE; PMID 19289404]
NFYA+NFYB+NFYC complex activates [this gene product] [SPIKE; PMID 17289878]
PIM2 (Serine/threonine-protein kinase pim-2) inhibits [this gene product] [SIGNOR; PMID 22506047]
ROCK1 (Rho-associated protein kinase 1) inhibits (majority of sources) or activates [this gene product] [CancerCellMap, HPRD, NetPath, PhosphoPoint, SPIKE, Wang; PMID 14657354]
RPS6KA1 (Ribosomal protein S6 kinase alpha-1) inhibits [this gene product] [HPRD, PhosphoSite, SIGNOR, iPTMnet, phosphoELM; PMID 23708659]
SRC (Proto-oncogene tyrosine-protein kinase Src) acts on [this gene product] [PhosphoSite, REACH, RLIMS-P, Sparser; PMID 27485204]
USP17L2 (Ubiquitin carboxyl-terminal hydrolase 17) activates [this gene product] [SPIKE; PMID 20228808]
Signalling regulators without a cited paper, each acts on [this gene product]: CHEK2 [iPTMnet]
Signalling regulators without a cited paper, each activates [this gene product]: MAPK3, TGFBR2 [PhosphoNetworks, Wang]; PLK1, TFDP1 [Wang]
Signalling regulators without a cited paper, each inhibits [this gene product]: RBL1, RBL2, TFDP2 [Wang]; SMAD4 [Cui2007, Wang]
MYC (Myc proto-oncogene protein) induces transcription of [this gene product] [DoRothEA-A, DoRothEA-reviews, ExTRI, RegNetwork, SIGNOR, TRED, DoRothEA confidence A; PMID 10205150, 11154267, 15677471, 17671423, 8994810, 9371770, 14519204]
E2F1 (Transcription factor E2F1) induces transcription of [this gene product] [ARACNe-GTEx, GEREDB, JASPAR, KEGG, KEGG-MEDICUS, PAZAR, RegNetwork, SIGNOR, TFactS, TRED, DoRothEA confidence A; PMID 11154267, 11799067, 19633359]
TP53 (Cellular tumor antigen p53) represses transcription of [this gene product] [ExTRI, GEREDB, NTNU.Curated; PMID 17001315, 18281511, 19060337]
ATF3 (Cyclic AMP-dependent transcription factor ATF-3) represses transcription of [this gene product] [ExTRI, NTNU.Curated; PMID 19060337, 23693077]
E2F4 (Transcription factor E2F4) induces transcription of [this gene product] [ENCODE-proximal, ExTRI, NTNU.Curated, PAZAR, ReMap, RegNetwork, TFactS, TRED, DoRothEA confidence A; PMID 11799067, 9858615]
HMGA1 (High mobility group protein HMG-I/HMG-Y) induces transcription of [this gene product] [ARACNe-GTEx, ExTRI, GEREDB, TRRUST, DoRothEA confidence A; PMID 19633359, 22249617]
NANOG (Homeobox protein NANOG) represses transcription of [this gene product] [DoRothEA-A, ExTRI, HTRI, HTRIdb, NTNU.Curated, TRRUST, DoRothEA confidence A; PMID 17761754, 19139263]
FOXM1 (Forkhead box protein M1) induces transcription of [this gene product] [ARACNe-GTEx, ExTRI, NTNU.Curated, TFe, TRRUST, DoRothEA confidence A; PMID 23240008]
HIF1A (Hypoxia-inducible factor 1-alpha) represses transcription of [this gene product] [ExTRI, NTNU.Curated; PMID 17671423]
LIN28A (Protein lin-28 homolog A) induces transcription of [this gene product] [TRRUST, DoRothEA confidence D; PMID 22467868]
MSC (Musculin) represses transcription of [this gene product] [TRRUST, DoRothEA confidence D; PMID 15213307]
SMAD3 (SMAD family member 3) represses transcription of [this gene product] [SIGNOR; PMID 22740686]
SP3 (Transcription factor Sp3) induces transcription of [this gene product] [ExTRI, NTNU.Curated; PMID 19621387]
SP4 (Transcription factor Sp4) induces transcription of [this gene product] [ExTRI, NTNU.Curated; PMID 19621387]
STAT3 (Signal transducer and activator of transcription 3) induces transcription of [this gene product] [ExTRI, NTNU.Curated; PMID 15677471]
TP63 (Tumor protein 63) represses transcription of [this gene product] [ExTRI, NTNU.Curated; PMID 17001315]
TP73 (Tumor protein p73) represses transcription of [this gene product] [ExTRI, NTNU.Curated; PMID 17001315]
hsa-miR-21 targets the mRNA of [this gene product] [miR2Disease, miRTarBase, miRecords; PMID 23496142, 25378484, 19826040]
hsa-miR-449 targets the mRNA of [this gene product] [miRTarBase, ncRDeathDB; PMID 19833767, 23590309, 24993091]
hsa-let-7b-5p targets the mRNA of [this gene product] [miR2Disease, miRTarBase, miRecords; PMID 17699775, 18026111]
hsa-miR-503 targets the mRNA of [this gene product] [miRTarBase, miRecords; PMID 19956200, 21220732]
hsa-let-7c-5p targets the mRNA of [this gene product] [miR2Disease, miRTarBase; PMID 25909324]
hsa-miR-125b targets the mRNA of [this gene product] [miRecords; PMID 19948152]
hsa-miR-141-3p targets the mRNA of [this gene product] [miRTarBase; PMID 24937190]
hsa-miR-15a-5p targets the mRNA of [this gene product] [miR2Disease, miRTarBase; PMID 18949056]
hsa-miR-195-5p targets the mRNA of [this gene product] [miRTarBase; PMID 23544130]
hsa-miR-365 targets the mRNA of [this gene product] [miRTarBase; PMID 24149576]
hsa-miR-424-5p targets the mRNA of [this gene product] [miRTarBase; PMID 19956200]
hsa-miR-449b-5p targets the mRNA of [this gene product] [miRTarBase; PMID 19833767]
hsa-miR-483-3p targets the mRNA of [this gene product] [miRTarBase; PMID 23429262]
hsa-miR-497 targets the mRNA of [this gene product] [miRTarBase; PMID 23544130]
microRNAs without a cited paper, each targets the mRNA of [this gene product]: hsa-let-7a, hsa-let-7c-3p, hsa-let-7d, hsa-let-7g [miR2Disease]
Phosphorylation at Ser18 by CDK1 [HPRD, KEA, PhosphoSite, REACH, RLIMS-P, SIGNOR, Sparser, phosphoELM; PMID 12411508, 17570479, 18167338, 18927152, 22263797, 27038604, 34363019]; DYRK2 [PhosphoSite, SIGNOR; PMID 34363019]; CDK2 [KEA; PMID 12411508]
Phosphorylation at Ser40 by CDK6 [SIGNOR; PMID 28192398]; CCND3 [SIGNOR; PMID 28192398]; CDK4 [PhosphoSite, SIGNOR; PMID 28192398]; CCND1 [PhosphoSite, SIGNOR; PMID 28192398]
Phosphorylation at Tyr59 by SRC [PhosphoSite, REACH, RLIMS-P, Sparser; PMID 27485204]
Phosphorylation at Ser76 by CHEK1 [HPRD, KEA, PhosphoSite, REACH, RLIMS-P, SIGNOR, Sparser, dbPTM, phosphoELM; PMID 12110582, 12759351, 14681206, 16682204, 18167338, 18480045, 19075565, 20068082, 20798862, 20860841, 21252624, 21376736, 22040655, 22263797, 22353182, 22655267, 24503238, 25936524, 27038604, 27213455, 27908669, 29435105, 29725502, 32764536]; GSK3B [HPRD, PhosphoSite, REACH, RLIMS-P, SIGNOR, Sparser, phosphoELM; PMID 18167338, 19230643, 20348946, 22655267, 27038604, 28680535, 29725502]; STK38 [REACH, SIGNOR, Sparser; PMID 25936524, 28680535, 32537488]
Phosphorylation at Ser79 by NEK11 [PhosphoSite, REACH, Sparser, dbPTM, phosphoELM; PMID 20348946, 19734889]; CSNK1A1 [PhosphoSite, SIGNOR, Sparser, phosphoELM; PMID 20348946, 29793495]
Phosphorylation at Thr80 by PLK3 [PhosphoSite, REACH, SIGNOR, Sparser; PMID 18167338, 20348946]
Phosphorylation at Ser82 by NEK11 [PhosphoSite, REACH, SIGNOR, Sparser, dbPTM, phosphoELM; PMID 19734889, 20348946, 22099186, 22263797, 22655267, 20090422]; CSNK1A1 [PhosphoSite, RLIMS-P, SIGNOR, Sparser, phosphoELM; PMID 20348946, 29725502, 29793495]
Phosphorylation at Ser88 by NEK11 [PhosphoSite, REACH, SIGNOR, Sparser, dbPTM, phosphoELM; PMID 19734889, 20348946, 20090422]; DYRK2 [PhosphoSite, SIGNOR; PMID 34363019]; CDK6 [SIGNOR; PMID 28192398]; CCND3 [SIGNOR; PMID 28192398]; CDK4 [SIGNOR; PMID 28192398]; CCND1 [SIGNOR; PMID 28192398]
Phosphorylation at Ser107 by DYRK2 [PhosphoSite, SIGNOR; PMID 34363019]
Dephosphorylation at Ser116 by CDC14A [DEPOD; PMID 17172867]
Phosphorylation at Ser116 by CDK1 [HPRD, KEA, PhosphoSite, REACH, SIGNOR, Sparser, phosphoELM; PMID 12411508, 19413330, 18927152, 22263797, 27038604]; PIM1 [HPRD, KEA, PhosphoSite, phosphoELM; PMID 12411508, 19413330]; CCNB1 [SIGNOR, Sparser; PMID 27038604, 12411508]; CDK2 [KEA; PMID 12411508]
Phosphorylation at Ser124 by CHEK2 [HPRD, KEA, NCI-PID, PhosphoNetworks, PhosphoSite, REACH, RLIMS-P, Reactome, SIGNOR, Sparser, dbPTM, phosphoELM; PMID 11298456, 12399544, 12676583, 12759351, 16682204, 19062161, 20514219, 20587702, 20860841, 21222199, 22263797, 27038604, 29725502, 30266203, 33364954, 9836640, 14681206]; CHEK1 [HPRD, KEA, NCI-PID, PhosphoSite, REACH, RLIMS-P, Reactome, SIGNOR, Sparser, dbPTM, phosphoELM; PMID 12399544, 11298456, 12676583, 12759351, 15736430, 16488126, 16682204, 19075565, 20068082, 20860841, 21376736, 27493659, 30266203, 14681206]
Phosphorylation at Ser156 by DYRK2 [PhosphoSite, SIGNOR; PMID 34363019]
Phosphorylation at Ser178 by CHEK1 [HPRD, KEA, NCI-PID, PhosphoSite, REACH, SIGNOR, Sparser, dbPTM, phosphoELM; PMID 12676583, 14559997, 12399544, 16697662, 19075565, 20068082, 20860841, 23335075, 27038604, 28150240, 28951130, 33793048, 12759351]; CHEK2 [HPRD, KEA, PhosphoSite, REACH, SIGNOR, phosphoELM; PMID 12676583, 14559997, 20860841, 28951130]
Phosphorylation at Ser185 by DYRK2 [PhosphoSite, SIGNOR; PMID 34363019]
Phosphorylation at Ser239 by CHEK1 [HPRD, KEA; PMID 12676583]; CHEK2 [HPRD, KEA; PMID 12676583]
Phosphorylation at Ser253 by CHEK1 [HPRD, KEA; PMID 12676583]; CHEK2 [HPRD, KEA, PhosphoNetworks; PMID 12676583]
Phosphorylation at Ser263 by CDK2 [SIGNOR; PMID 17110335]
Phosphorylation at Ser279 by CHEK1 [HPRD, KEA, NCI-PID, PhosphoSite, REACH, SIGNOR, Sparser, dbPTM, phosphoELM; PMID 12676583, 12399544, 19075565, 20068082, 20860841]; CHEK2 [HPRD, KEA, PhosphoSite, REACH, SIGNOR, dbPTM, phosphoELM; PMID 12676583, 20860841]
Phosphorylation at Ser283 by CDK1 [PhosphoSite, REACH; PMID 27580187, 34363019]; DYRK2 [PhosphoSite, SIGNOR, Sparser; PMID 34363019]; CDK2 [PhosphoSite, REACH; PMID 27580187]
Phosphorylation at Ser293 by CHEK1 [HPRD, KEA, NCI-PID, PhosphoSite, REACH, SIGNOR, Sparser, dbPTM, phosphoELM; PMID 12676583, 12399544, 19075565, 20068082, 20860841]; CHEK2 [HPRD, KEA, PhosphoSite, REACH, SIGNOR, dbPTM, phosphoELM; PMID 12676583, 20860841]; RPS6KA1 [HPRD, PhosphoSite, SIGNOR, phosphoELM; PMID 23708659]
Phosphorylation at Ser295 by RPS6KA1 [PhosphoSite, SIGNOR; PMID 23708659]
Phosphorylation at Ser320 by DYRK2 [PhosphoSite, SIGNOR; PMID 34363019]
Dephosphorylation at Ser321 by CDC14A [DEPOD; PMID 17172867]
Phosphorylation at Ser321 by DYRK2 [PhosphoSite, SIGNOR; PMID 34363019]
Phosphorylation at Thr467 by CHEK1 [KEA; PMID 14559997]
Phosphorylation at Tyr486 by SRC [PhosphoSite, RLIMS-P; PMID 27485204]
Phosphorylation at Thr507 by CHEK1 [KEA, PhosphoSite, REACH, SIGNOR, Sparser, dbPTM, phosphoELM; PMID 14559997, 16697662, 17030123, 18167338, 19075565, 20068082, 21148633, 23335075, 27038604, 27493659, 28150240, 28951130, 33793048]
Phosphorylation at Ser513 by PLK3 [dbPTM; PMID 21376736]
Binding partners, no direction known: AR [HPRD, NetPath; PMID 19013180]; HRAS [DIP, HPRD; PMID 7744247]; NAA10 [HINT, HPRD, SPIKE; PMID 26967250, 16189514]; RBP3 [KEGG]; YWHAB [DIP, HINT, HPRD, IntAct, Lit-BM-17, SPIKE; PMID 7644510, 28330616, 16189514]; YWHAE [DIP, DOMINO, HINT, HPRD, IntAct, Lit-BM-17, SPIKE; PMID 7644510, 14559997, 35271311, 16189514]; YWHAQ [BioGRID, HINT; PMID 15161933, 14559997, 19289404, 28330616]; YWHAZ [HINT, HPRD, IntAct, Lit-BM-17, SPIKE; PMID 11912208, 15161933, 35271311]

Intercellular roles and location: intracellular
SIGNOR pathways: Cell cycle: G1/S phase transition; Cell cycle: G2/M phase transition
NetPath pathways: Androgen receptor (AR); Transforming growth factor beta (TGF-beta) receptor

Target: CDC25A
Identifier: P30304
Protein name: M-phase inducer phosphatase 1